L-aspartate(in) + L-methionine(out) = L-aspartate(out) + L-methionine(in)
Rhea reaction RHEA:76315

Left side:
- L-aspartate [L-aspartate(1−)] (inside): CHEBI:29991; formula C4H6NO4, charge -1; SMILES [NH3+][C@@H](CC(=O)[O-])C(=O)[O-]
- L-methionine [L-methionine zwitterion] (outside): CHEBI:57844; formula C5H11NO2S, charge 0; SMILES CSCC[C@H]([NH3+])C(=O)[O-]
Right side:
- L-aspartate [L-aspartate(1−)] (outside): CHEBI:29991; formula C4H6NO4, charge -1; SMILES [NH3+][C@@H](CC(=O)[O-])C(=O)[O-]
- L-methionine [L-methionine zwitterion] (inside): CHEBI:57844; formula C5H11NO2S, charge 0; SMILES CSCC[C@H]([NH3+])C(=O)[O-]
Reaction SMILES (left to right): [NH3+][C@@H](CC(=O)[O-])C(=O)[O-].CSCC[C@H]([NH3+])C(=O)[O-]>>[NH3+][C@@H](CC(=O)[O-])C(=O)[O-].CSCC[C@H]([NH3+])C(=O)[O-]
Status: approved, transport across a membrane, chemically balanced.

Enzymes curated in Swiss-Prot (3 proteins, 3 organisms):
- Mus musculus (Mouse): Slc7a13, Solute carrier family 7 member 13 (Q91WN3; experimental; PMID:26739563)
- Homo sapiens (Human): SLC7A13, Solute carrier family 7 member 13 (Q8TCU3; by similarity)
- Rattus norvegicus (Rat): Slc7a13, Solute carrier family 7 member 13 (Q5RKI7; by similarity)

Literature: PMID:26739563
